Pathway: glycolysis
Organism: Mycoplasmoides gallisepticum (strain R(low / passage 15 / clone 2)) (Mycoplasma gallisepticum)

Class: Carbohydrate degradation

Sub-pathway: D-glyceraldehyde 3-phosphate and glycerone phosphate from D-glucose
Step 2 of 4: Glucose-6-phosphate isomerase, gene pgi (MYCGA6360), UniProt Q9KX58, EC 5.3.1.9
  alpha-D-glucose 6-phosphate = beta-D-fructose 6-phosphate [RHEA:11816]
  Location: Cytoplasm
  Function: Catalyzes the reversible isomerization of glucose-6-phosphate to fructose-6-phosphate.
  Evidence for the pathway: by sequence model

Sub-pathway: D-glyceraldehyde 3-phosphate from glycerone phosphate
Step 1 of 1: Triosephosphate isomerase, gene tpiA (MYCGA5810), UniProt Q7NAQ4, EC 5.3.1.1
  D-glyceraldehyde 3-phosphate = dihydroxyacetone phosphate [RHEA:18585]
  Location: Cytoplasm
  Function: Involved in the gluconeogenesis. Catalyzes stereospecifically the conversion of dihydroxyacetone phosphate (DHAP) to D-glyceraldehyde-3-phosphate (G3P).
  Evidence for the pathway: by sequence model

Sub-pathway: pyruvate from D-glyceraldehyde 3-phosphate
Step 2 of 5: Phosphoglycerate kinase, gene pgk (MYCGA3120), UniProt Q7NBG7, EC 2.7.2.3
  (2R)-3-phosphoglycerate + ATP = (2R)-3-phospho-glyceroyl phosphate + ADP [RHEA:14801]
  Location: Cytoplasm
  Evidence for the pathway: by sequence model
Step 3 of 5: 2,3-bisphosphoglycerate-independent phosphoglycerate mutase, gene gpmI (MYCGA5800), UniProt Q7NAQ5, EC 5.4.2.12
  (2R)-2-phosphoglycerate = (2R)-3-phosphoglycerate [RHEA:15901]
  Cofactors: Mn(2+)
  Function: Catalyzes the interconversion of 2-phosphoglycerate and 3-phosphoglycerate.
  Evidence for the pathway: by sequence model
Step 4 of 5: Enolase, gene eno (MYCGA5050), UniProt Q7NAY0, EC 4.2.1.11
  (2R)-2-phosphoglycerate => phosphoenolpyruvate + H2O [RHEA:10164] PMID:21664449
  Cofactors: Mg(2+)
  Location: Cell membrane. Cytoplasm. Secreted. Cell surface
  Function: Catalyzes the reversible conversion of 2-phosphoglycerate (2-PG) into phosphoenolpyruvate (PEP) (PubMed:21664449). It is essential for the degradation of carbohydrates via glycolysis.
  Function: 'Moonlights' as a plasminogen receptor. Binds host (chicken) plasminogen; enolase antiserum inhibits M.gallisepticum adherence to chicken embryo fibroblasts (PubMed:21664449).
  Evidence for the pathway: by sequence model
